Organism: Homo sapiens

Steps, following the curated links (steps without a link are placed after those that make their inputs):

Step 1. PLC-gamma binds to the active receptor
Equation: PDGF:Phospho-PDGF receptor dimer + PLCG1 => PDGF:Phospho-PDGF receptor dimer:PLC-gamma
Compartment: plasma membrane
PLC-gamma 1 has been shown to bind to phosphorylated Tyr 1021 of the PDGF beta-receptor with high affinity and to Tyr 1009 with low affinity. In the alpha-receptor, Tyr 988 and Tyr 1018 bind PLC-gamma1. Association of PLC-gamma1 with the activated PDGF receptor has been shown to be necessary for its activation.
Where:
  PDGF:Phospho-PDGF receptor dimer = complex of Phospho- PDGF receptor dimer, Active PDGF dimers (AA, AB, BB)
  Phospho- PDGF receptor dimer = any of Phospho-alpha receptor homodimer, Phospho-alpha-Phospho-beta receptor heterodimer, Phospho-beta receptor homodimer
  Phospho-alpha receptor homodimer = complex of 2 p-11Y-PDGFRA
  p-11Y-PDGFRA: with O4'-phospho-L-tyrosine at 1018, O4'-phospho-L-tyrosine at 572, O4'-phospho-L-tyrosine at 574, O4'-phospho-L-tyrosine at 720, O4'-phospho-L-tyrosine at 731, O4'-phospho-L-tyrosine at 742, O4'-phospho-L-tyrosine at 754, O4'-phospho-L-tyrosine at 762, O4'-phospho-L-tyrosine at 768, O4'-phospho-L-tyrosine at 988, O4'-phospho-L-tyrosine at 849
  Phospho-alpha-Phospho-beta receptor heterodimer = complex of p-11Y-PDGFRA, p-12Y-PDGFRB
  p-12Y-PDGFRB: with O4'-phospho-L-tyrosine at 1009, O4'-phospho-L-tyrosine at 1021, O4'-phospho-L-tyrosine at 579, O4'-phospho-L-tyrosine at 581, O4'-phospho-L-tyrosine at 716, O4'-phospho-L-tyrosine at 740, O4'-phospho-L-tyrosine at 751, O4'-phospho-L-tyrosine at 763, O4'-phospho-L-tyrosine at 771, O4'-phospho-L-tyrosine at 775, O4'-phospho-L-tyrosine at 778, O4'-phospho-L-tyrosine at 857
  Phospho-beta receptor homodimer = complex of 2 p-12Y-PDGFRB
  Active PDGF dimers (AA, AB, BB) = any of active PDGF-AA dimer, active PDGF-BB dimer, PDGF A/B heterodimer
  active PDGF-AA dimer = complex of 2 Active platelet-derived growth factor A chain isoforms
  Active platelet-derived growth factor A chain isoforms = any of PDGFA-1, PDGFA-2
  active PDGF-BB dimer = complex of 2 Processed PDGF-B
  Processed PDGF-B = any of PDGFB (82-190), PDGFB(82-241)
  PDGF A/B heterodimer = complex of PDGFA-2, PDGFB (82-190)
  PDGF:Phospho-PDGF receptor dimer:PLC-gamma = complex of PDGF:Phospho-PDGF receptor dimer, PLCG1
PMID: 1396585, 9739761, 8443409
Follows, from another pathway: Autophosphorylation of PDGF beta receptors; Autophosphorylation of PDGF alpha receptors; Autophosphorylation of PDGF alpha/beta receptors
Followed by: step 2

Step 2. Phosphorylation of PLCgamma by PDGFR
Equation: PDGF:Phospho-PDGF receptor dimer:PLC-gamma [plasma membrane] + 4 ATP [cytosol] => 4 ADP [cytosol] + PDGF:p-PDGFR dimer:p-PLCgamma [plasma membrane]
Enzyme or catalyst: PDGF:Phospho-PDGF receptor dimer:PLC-gamma [plasma membrane], protein tyrosine kinase activity (EC 2.7.10.2)
The activated PDGF receptor phosphorylates PLCgamma on tyrosine residues 472,771,783 and 1254, activating the enzyme.
Where:
  PDGF:p-PDGFR dimer:p-PLCgamma = complex of PDGF:Phospho-PDGF receptor dimer, p-PLCG1
  p-PLCG1: with O4'-phospho-L-tyrosine at 472, O4'-phospho-L-tyrosine at 771, O4'-phospho-L-tyrosine at 783, O4'-phospho-L-tyrosine at 1253
PMID: 10579907, 2472219
Followed by: step 3

Step 3. Activated PLC gamma dissociates from the PDGF receptor
Equation: PDGF:p-PDGFR dimer:p-PLCgamma => PDGF:Phospho-PDGF receptor dimer + p-PLCG1
Compartment: plasma membrane
Once phosphorylated, PLCgamma dissociates from the receptor. The active enzyme promotes intracelllular signaling by catalysing the hydrolysis of PIP2 to generate the second messengers IP3 and DAG.
PMID: 10579907

Step 4. SH2 domain of Src binds to the active receptor
Equation: MyrG-SRC + PDGF:Phospho-PDGF receptor dimer => PDGF:Phospho-PDGF receptor dimer:MyrG-SRC
Compartment: plasma membrane
The Src family of tyrosine kinases are characterized by a SH3 and a SH2 domain in addition to the kinase domain.Src is activated when the SH2 domain binds to autophosphorylation sites on PDGF receptors (Tyr579 and 581 in the beta-receptor, Tyr572 and 574 in the alpha receptor), in conjuction with dephosporylation of the COOH-terminal phosphorylated tyrosine 527.
Where:
  MyrG-SRC: with N-myristoylglycine at 2
  PDGF:Phospho-PDGF receptor dimer:MyrG-SRC = complex of MyrG-SRC, PDGF:Phospho-PDGF receptor dimer
PMID: 7685273, 9739761, 10508235, 9488729
Follows, from another pathway: Autophosphorylation of PDGF beta receptors; Autophosphorylation of PDGF alpha receptors; Autophosphorylation of PDGF alpha/beta receptors
Followed by: step 5

Step 5. Activation of Src
Equation: PDGF:Phospho-PDGF receptor dimer:MyrG-SRC [plasma membrane] + ATP [cytosol] => PDGF:Phospho-PDGF receptor dimer:MyrG-p-Y419-SRC [plasma membrane] + ADP [cytosol]
Enzyme or catalyst: PDGF:Phospho-PDGF receptor dimer:MyrG-SRC [plasma membrane], protein tyrosine kinase activity (active unit: MyrG-SRC) (EC 2.7.10.2)
Activation of Src kinases involves displacement of Tyr527 from the SH2 domain and phosphorylation of other tyrosine residues in the kinase domain. Src activation appears to be important for the mitogenic response of PDGF.
Where:
  PDGF:Phospho-PDGF receptor dimer:MyrG-p-Y419-SRC = complex of Phospho- PDGF receptor dimer, MyrG-p-Y419-SRC, Active PDGF dimers (AA, AB, BB)
  MyrG-p-Y419-SRC: with N-myristoylglycine at 2, O4'-phospho-L-tyrosine at 419
PMID: 9739761, 8647855

Step 6. PI3-kinase binds to the active receptor
Equation: PI3K [cytosol] + PDGF:Phospho-PDGF receptor dimer [plasma membrane] => PDGF:Phospho-PDGF receptor dimer:PI3K [plasma membrane]
Phosphatidylinositol 3'-kinases (PI3Ks) are a family of enzymes which can phosphorylate phosphoinositides. PI3Ks bind to and are activated by PDGF receptors. Tyr 740 and Tyr 751 in PDGF beta-receptor, and Tyr 731 and Tyr 742 in PDGF alpha-receptor have been shown to be autophosphorylation sites and to bind PI3-kinase.
Where:
  PI3K = complex of PI3K-catalytic subunit, PI3K-regulatory subunit
  PI3K-catalytic subunit = any of PIK3CA, PIK3CB
  PI3K-regulatory subunit = any of PIK3R1, PIK3R2
  PDGF:Phospho-PDGF receptor dimer:PI3K = complex of PI3K, PDGF:Phospho-PDGF receptor dimer
PMID: 1374684, 9739761, 2466336
Follows, from another pathway: Autophosphorylation of PDGF beta receptors; Autophosphorylation of PDGF alpha receptors; Autophosphorylation of PDGF alpha/beta receptors
Followed by: step 7
Leads on, in another pathway, to: PI3K phosphorylates PIP2 to PIP3

Step 7. PI3K catalyses the phosphorylation of PIP2 to PIP3
Equation: PIP2 [plasma membrane] + ATP [cytosol] => PIP3 [plasma membrane] + ADP [cytosol]
Enzyme or catalyst: PDGF:Phospho-PDGF receptor dimer:PI3K [plasma membrane], 1-phosphatidylinositol-4,5-bisphosphate 3-kinase activity (active unit: PIK3CA) (EC 2.7.1.153)
The preferred substrate of PI3K is phosphatidylinositol 4,5-bisphosphate [PI(4,5)P2] (PIP2), which is phosphorylated to the trisphosphate [PI(3,4,5)P3] (PIP3). PI3-kinase and its products have been found to be of importance in PDGF-stimulated actin reorganization, and directed cell movement, as well as in the stimulation of cell growth and inhibition of apoptosis.
Where:
  PIP2 = 1-phosphatidyl-1D-myo-inositol 4,5-bisphosphate(5-)
  PIP3 = 1-phosphatidyl-1D-myo-inositol 3,4,5-trisphosphate(7-)
PMID: 9739761, 2466336

Step 8. GRB2:SOS1 complex binds to the active receptor
Equation: PDGF:Phospho-PDGF receptor dimer [plasma membrane] + GRB2-1:SOS1 [cytosol] => PDGF:Phospho-PDGF receptor dimer:Grb2:Sos1 [plasma membrane]
GRB2 is an adaptor molecule containing one SH2 domain and two SH3 domains. The SH2 domain of GRB2 binds directly to autophosphorylated PDGF receptors and with its SH3 domain it forms a complex with SOS1. The binding of GRB2:SOS1 to the PDGF receptor juxtaposes the complex towards RAS molecules leading to RAS activation. RAS activates the MAP kinase cascade, a pathway implicated in cell growth stimulation, migration and differentiation.
Where:
  GRB2-1:SOS1 = complex of GRB2-1, SOS1
  PDGF:Phospho-PDGF receptor dimer:Grb2:Sos1 = complex of PDGF:Phospho-PDGF receptor dimer, GRB2-1:SOS1
PMID: 9739761, 7935391, 8388543
Follows, from another pathway: Autophosphorylation of PDGF beta receptors; Autophosphorylation of PDGF alpha receptors; Autophosphorylation of PDGF alpha/beta receptors
Followed by: step 9
Leads on, in another pathway, to: SOS-mediated nucleotide exchange of RAS downstream of mutant PDGFR receptors; RAS GEFs promote RAS nucleotide exchange

Step 9. SOS-mediated nucleotide exchange on RAS (PDGF receptor:GRB2:SOS)
Equation: p21 RAS:GDP [plasma membrane] + GTP [cytosol] => GDP [cytosol] + p21 RAS:GTP [plasma membrane]
Enzyme or catalyst: PDGF:Phospho-PDGF receptor dimer:Grb2:Sos1 [plasma membrane], guanyl-nucleotide exchange factor activity (active unit: SOS1)
SOS is the guanine nucleotide exchange factor (GEF) for RAS. SOS activates RAS nucleotide exchange from the inactive form (bound to GDP) to an active form (bound to GTP).
Where:
  p21 RAS:GDP = complex of GDP, mature p21 RAS
  mature p21 RAS = any of S-Farn-Me-PalmS KRAS4A, S-Farn-Me PalmS NRAS, S-Farn-Me-2xPalmS HRAS, S-Farn-Me KRAS4B
  S-Farn-Me-PalmS KRAS4A: with S-farnesyl-L-cysteine methyl ester at 186, S-palmitoyl-L-cysteine at 180
  S-Farn-Me PalmS NRAS: with S-farnesyl-L-cysteine methyl ester at 186, S-palmitoyl-L-cysteine at 181
  S-Farn-Me-2xPalmS HRAS: with S-farnesyl-L-cysteine methyl ester at 186, S-palmitoyl-L-cysteine at 181, S-palmitoyl-L-cysteine at 184
  S-Farn-Me KRAS4B: with S-farnesyl-L-cysteine methyl ester at 185
  p21 RAS:GTP = complex of GTP, mature p21 RAS
PMID: 9739761, 8388543

Step 10. Crk binds to the active PDGF receptor
Equation: CRK, CRKL [cytosol] + PDGF:Phospho-PDGF receptor dimer [plasma membrane] => PDGF:Phospho-PDGF receptor dimer:Crk [plasma membrane]
Crk family of adaptor molecules consists of CrkI with one SH2 and one SH3 domains and CrkII and CrkL with one SH2 and two SH3 domains each. They bind to Tyr762 of the PDGF alpha-receptor and represent the only known SH2-domain containing molecule which binds with significantly higher affinity to the alpha-receptor than to the beta-receptor.
Where:
  CRK, CRKL = any of crkL, CRK
  PDGF:Phospho-PDGF receptor dimer:Crk = complex of CRK, CRKL, PDGF:Phospho-PDGF receptor dimer
PMID: 9739761, 10508235, 9546424
Follows, from another pathway: Autophosphorylation of PDGF beta receptors; Autophosphorylation of PDGF alpha receptors; Autophosphorylation of PDGF alpha/beta receptors
Followed by: step 11

Step 11. p130Cas and C3G bind PDGFR bound Crk
Equation: RAPGEF1 [cytosol] + PDGF:Phospho-PDGF receptor dimer:Crk [plasma membrane] + BCAR1 [cytosol] => PDGF:Phospho-PDGF receptor dimer:Crk:p130Cas:C3G [plasma membrane]
The presence of both SH2 and SH3 domains in Crk proteins is of crucial importance for their function as adaptor molecules. Crk forms complex with Cas, an SH3 domain-containing docking protein which has been shown to be phosphorylated after PDGF-stimulation of cells, and C3G, a nucleotide exchange protein which has been linked to the activation of JNK.
Where:
  PDGF:Phospho-PDGF receptor dimer:Crk:p130Cas:C3G = complex of RAPGEF1, PDGF:Phospho-PDGF receptor dimer:Crk, BCAR1
PMID: 9739761, 9546424

Step 12. SHP2 binds to the active receptor
Equation: PDGF:Phospho-PDGF receptor dimer [plasma membrane] + PTPN11 [cytosol] => PDGF:Phospho-PDGF receptor dimer:SHP2 [plasma membrane]
Protein-tyrosine phosphatase 2C (SHP2) is ubiquitously expressed and has two SH2 domains, both of which need to be bound to phosphorylated tyrosine residues for full activation of catalytic activity. SHP-2 binds with high affinity to Tyr 1009 of the PDGF beta-receptor and with lower affinity to Tyr 763; it also binds to the alpha-receptor and Tyr 720 in the interkinase domain has been implicated in this binding.
The phosphatase is able to dephosphorylate autophosphorylated PDGF receptors and substrates for PDGF receptors so SHP2 can be thought of as a negative regulator of signaling from PDGF receptors. SHP2 may be involved in positive signaling by binding Grb2/Sos1 and dephosphorylating the COOH-terminal tyrosine of Src, factors important for Src activation.
Where:
  PDGF:Phospho-PDGF receptor dimer:SHP2 = complex of PDGF:Phospho-PDGF receptor dimer, PTPN11
PMID: 7691811, 9739761
Follows, from another pathway: Autophosphorylation of PDGF beta receptors; Autophosphorylation of PDGF alpha receptors; Autophosphorylation of PDGF alpha/beta receptors

Step 13. Nck binds to the active PDGF receptor
Equation: PDGF:Phospho-PDGF receptor dimer [plasma membrane] + NCK1,NCK2 [cytosol] => PDGF:Phospho-PDGFR receptor dimer:Nck [plasma membrane]
Nck is a widely expressed protein consisting exclusively of SH2 and SH3 domains. With its SH2 doamin Nck interacts with Tyr571 of the PDGF beta-receptor and it also interacts with the alpha-receptor, but the sites of interaction have not been determined. Nck is involved in the activation of the JNK serine/threonine kinase through interaction with the serine/threonine kinases PAK1 and NIK.
Where:
  NCK1,NCK2 = any of NCK1, NCK2
  PDGF:Phospho-PDGFR receptor dimer:Nck = complex of PDGF:Phospho-PDGF receptor dimer, NCK1,NCK2
PMID: 9739761, 10508235, 7692233
Follows, from another pathway: Autophosphorylation of PDGF beta receptors; Autophosphorylation of PDGF alpha receptors; Autophosphorylation of PDGF alpha/beta receptors

Step 14. Grb7 binds to the active PDGF receptor
Equation: PDGF:Phospho-PDGF receptor dimer [plasma membrane] + GRB7 [cytosol] => PDGF:Phospho-PDGF receptor dimer:Grb7 [plasma membrane]
Grb7 an adapter protein contains a single SH2 domain, a pleckstrin homology (PH) domain, and a proline-rich region. Similar to Grb2, Grb7 interacts with phosphorylated tyrosines in pYXNX motifs, including Tyr716 and Tyr775 of the PDGF beta-receptor.
Where:
  PDGF:Phospho-PDGF receptor dimer:Grb7 = complex of PDGF:Phospho-PDGF receptor dimer, GRB7
PMID: 9739761, 8940081, 10508235
Follows, from another pathway: Autophosphorylation of PDGF beta receptors; Autophosphorylation of PDGF alpha receptors; Autophosphorylation of PDGF alpha/beta receptors

Step 15. STAT binds to the active receptor
Equation: PDGF:Phospho-PDGF receptor dimer [plasma membrane] + STAT family members [cytosol] => PDGF:phospho-PDGF receptor dimer:STAT [plasma membrane]
Among the seven members of the STAT family, STAT1, STAT3, STAT5 alpha and -beta, and STAT6 have been shown to bind to the activated PDGF beta-receptor (PDGFRB) and to be phosphorylated after PDGF stimulation; binding also occurs to the alpha-receptor (PDGFRA), albeit only weakly.
Where:
  STAT family members = any of STAT3, STAT5A, STAT5B, STAT1, STAT6
  PDGF:phospho-PDGF receptor dimer:STAT = complex of PDGF:Phospho-PDGF receptor dimer, STAT family members
PMID: 9484840, 8657151, 9739761
Follows, from another pathway: Autophosphorylation of PDGF beta receptors; Autophosphorylation of PDGF alpha receptors; Autophosphorylation of PDGF alpha/beta receptors

Step 16. GAP binds to PDGF-beta receptors only
Equation: RASA1 [cytosol] + Phospho PDGF beta receptor: PDGF chain B homodimer [plasma membrane] => Phospho-beta receptor homodimer:GAP [plasma membrane]
GTPase-activating protein (GAP) has two SH2 domains which bind only to PDGF beta-receptors on Tyr771. GAP does not bind the alpha-receptor. GAP converts Ras-GTP to Ras-GDP, deactivating Ras.
Where:
  Phospho PDGF beta receptor: PDGF chain B homodimer = complex of active PDGF-BB dimer, Phospho-beta receptor homodimer
  Phospho-beta receptor homodimer:GAP = complex of RASA1, Phospho PDGF beta receptor: PDGF chain B homodimer
PMID: 1375321, 9739761, 1314164
Follows, from another pathway: Autophosphorylation of PDGF beta receptors

Genes (29): BCAR1, CRK, CRKL, GRB2, GRB7, HRAS, KRAS, NCK1, NCK2, NRAS, PDGFA, PDGFB, PDGFRA, PDGFRB, PIK3CA, PIK3CB, PIK3R1, PIK3R2, PLCG1, PTPN11, RAPGEF1, RASA1, SOS1, SRC, STAT1, STAT3, STAT5A, STAT5B, STAT6

Name of the pathway: Downstream signal transduction
Reactome R-HSA-186763

Part of: Signaling by PDGF

The role of autophosphorylation sites on PDGF receptors are to provide docking sites for downstream signal transduction molecules which contain SH2 domains. The SH2 domain is a conserved motif of around 100 amino acids that can bind a phosphorylated tyrosine residue. These downstream molecules are activated upon binding to, or phosphorylated by, the receptor kinases intrinsic to PDGF receptors.
Some of the dowstream molecules are themselves enzymes, such as phosphatidylinositol 3'-kinase (PI3K), phospholipase C (PLC-gamma), the Src family of tyrosine kinases, the tyrosine phosphatase SHP2, and a GTPase activating protein (GAP) for Ras. Others such as Grb2 are adaptor molecules which link the receptor with downstream catalytic molecules.
PMID: 1374684, 9739761, 10508235